MNXR148368: glucan 1,4-beta-glucosidase

Reaction: D-glucose + D-cellotetraose = Cellopentaose + H2O
Not balanced or not checked.
EC numbers: 3.2.1.74 (glucan 1,4-beta-glucosidase)

The same reaction in each source database:
- KEGG R06107: Cellopentaose + H2O <=> Cellotetraose + D-Glucose
